tau-cadinol synthase
KEGG ortholog K28961
Symbol: TPS7
EC: 4.2.3.173

Genes in model organisms
- Oryza sativa japonica (Japanese rice): 107275762, 107277734, 107278021, 107278125, 107280712, 107280950, 4332831, 4335518, 4335522, 4335526, 4335529, 9267045, 9270657
